# APELIN signalling
Organism: Homo sapiens
Source: CellChatDB v2

Ligand -> receptor pairs (+ joins subunits):
1. APLN -> APLNR (secreted signaling; KEGG: hsa04371)

Ligand-side genes: APLN (Apelin)
Receptor genes: APLNR (Apelin receptor)